A drug

[Properties]
  Formula: C32H43N5O4
  Exact mass: 561.3315
  Mol weight: 561.71

[Efficacy]
  Antineoplastic, SMAC mimetic

[Targets]
  DIABLO (SMAC)

[Pathways of the targets]
  Apoptosis (hsa04210)
  Apoptosis - multiple species (hsa04215)

Name of this drug: Xevinapant (JAN/USAN/INN)
KEGG drug D12565

[Classification]
  Target-based classification of drugs > Not elsewhere classified > Cellular process > Ubiquitin system > DIABLO (SMAC)

[Cross-references]
  CAS: 1071992-99-8
  PubChem: 497620978
